AKT and ERK signaling pathway
AKT and ERK1/2 signaling in intrahepatic cholangiocarcinoma. KJ Schmitz, et al. World J Gastroenterol. 2007 Dec 28;13(48):6470-6477. PMC4611285, F1

Overview of the AKT and ERK signaling pathway.

Text mining of the figure suggests these Homo sapiens genes: PDK1, MDM2, BAD, STAT1
